Pathway figure: Extracellular Osteoanabolic Agents on the Endogenous Response of Osteoblastic Cells
Paper: Effects of Extracellular Osteoanabolic Agents on the Endogenous Response of Osteoblastic Cells. Giulia Alloisio, et al. Cells. 2021 Sep;10(9):2383. PMC8471159, F9

Caption: Exosome biogenesis. Through endocytosis and plasma membrane invagination, fluid and extracellular constituents such as proteins, lipids, metabolites, small molecules and ions can enter cells. This process leads to the formation of early endosomes or the possible fusion of the gem with endosomes performed by the constituents of the endoplasmic reticulum and of the Golgi network. Early endosomes give rise to late endosomes. Late endosomes evolve to multivesicular bodies (MVBs) with a defined collection of intraluminal vesicles (future exosomes). MVBs can also fuse directly with lysosomes for degradation (not shown). MVBs that do not follow this pathway can be transported to the plasma membrane. Exocytosis follows and leads to the release of exosomes with a lipid bilayer orientation similar to that of the plasma membrane. Exosomes can contain different types of cell surface proteins, intracellular proteins, RNA, DNA, amino acids and metabolites.
